# Tiquizium bromide (JAN/INN)
KEGG drug D01875
Also called: Thiaton (TN)

## Properties
  Formula: C19H24NS2. Br
  Exact mass: 409.0534
  Mol weight: 410.4346

## Efficacy
  Antispasmodic, Muscarinic acetylcholine receptor antagonist

## Targets
  CHRM3

## Pathways of the targets
  Neuroactive ligand-receptor interaction (hsa04080)
  Cholinergic synapse (hsa04725)
  Gastric acid secretion (hsa04971)

## Interactions
  Drug interaction

## Class
  Neuropsychiatric agent
  DG01491  Muscarinic cholinergic receptor antagonist
  Gastrointestinal agent
  DG01975  Agents for peptic ulcer

## Classification
  Therapeutic category of drugs in Japan > 1  Agents affecting nervous system and sensory organs > 12  Agents affecting peripheral nervous system > 123  Autonomic nervous system agents > 1231  Quaternary ammoniums
  Classification of Japanese OTC drugs > Agents for digestive organs > 15 Stomach pain and cramp relievers
  Risk category of Japanese OTC drugs > Second-class OTC drugs > Inorganic and organic chemicals > Tiquizium
  Target-based classification of drugs > G Protein-coupled receptors > Rhodopsin family > Acetylcholine (muscarinic) > CHRM3
  Rx-to-OTC switch list in Japan [br08314.html]

## Comment
  Therapeutic category: 1231
  Product: D01875<JP>

## Cross-references
  CAS: 71731-58-3
  PubChem: 7848937
  ChEBI: 32232
  ChEMBL: CHEMBL2360047
  LigandBox: D01875
  NIKKAJI: J349.600G
